Relations of Homo sapiens PLAC8L1 in Comparative Toxicogenomics Database, through Pathway Commons
This database curates links between chemicals and genes. Its gene-to-gene pairs are inferred by rule, often only because both genes are linked to the same chemical, so the cited papers may not show a direct effect.

PLAC8L1 is affected by CGP 52608 [PMID 28238834]; Copper [PMID 20971185]; Licochalcone B [PMID 33647349]; acrylamide [PMID 32763439]; all-trans-retinoic acid [PMID 33167477]; amiodarone [PMID 19774075]; aristolochic acid A [PMID 33212167]; benzo[a]pyrene [PMID 27901495]; bis(2-ethylhexyl) phthalate [PMID 28412506]; cisplatin [PMID 27392435]; methylmercury chloride [PMID 28001369]; naphthoquinone [PMID 23811387]; paracetamol [PMID 29067470]; quercetin [PMID 21632981]; sulforaphane [PMID 26833863]; temozolomide [PMID 31758290]; thapsigargin [PMID 22378314].
PLAC8L1 is in a complex with RORA.